EC 2.3.1.260: tetracycline polyketide synthase

Class: Transferases (EC 2.-.-.-) > Acyltransferases (EC 2.3.-.-) > Transferring groups other than amino-acyl groups (EC 2.3.1.-)
Reaction catalysed:
- malonamoyl-[OxyC ACP] + 8 malonyl-CoA + 8 H(+) = 18-carbamoyl-3,5,7,9,11,13,15,17-octaoxooctadecanoyl-[OxyC ACP] + 8 CO2 + 8 CoA
Rhea reactions: malonamoyl-[OxyC ACP] + 8 malonyl-CoA + 8 H(+) = 18-carbamoyl-3,5,7,9,11,13,15,17-octaoxooctadecanoyl-[OxyC ACP] + 8 CO2 + 8 CoA (RHEA:38367)
Comments:
- The synthesis, in the bacterium Streptomyces rimosus of the tetracycline antibiotics core skeleton requires a minimal polyketide synthase (PKS) consisting of a ketosynthase (KS), a chain length factor (CLF), and an acyl-carrier protein (ACP).
- Initiation involves an amide-containing starter unit that becomes the C-2 amide that is present in the tetracycline compounds.
- Following the initiation, the PKS catalyzes the iterative condensation of 8 malonyl-CoA molecules to yield the polyketide backbone of tetracycline.
- Throughout the proccess, the nascent chain is attached to the OxyC acyl-carrier protein.
